MNXR202108: reaction in the MetaNetX namespace

Reaction: yaequinolone D (MNXM1378308) + H(+) (MNXM1) + NADPH (MNXM738702) = penigequinolone B (MNXM1378310) + NADP(+) (MNXM5) + H2O (WATER)
Mass and charge balanced.
Compounds:
- yaequinolone D (MNXM1378308; chebi:193558), C27H33NO7, charge 0, SMILES COC1=CC=C([C@@]2(O)C3=C(C=CC(/C=C/C4(C)CCC(C)(C)C(O)O4)=C3O)NC(=O)[C@@H]2OC)C=C1
- H(+) (MNXM1; mnx:PROTON), H, charge 1, SMILES [H+]
- NADPH (MNXM738702; chebi:57783), C21H26N7O17P3, charge -4, SMILES NC(=O)C1=CN([C@@H]2O[C@H](COP(=O)([O-])OP(=O)([O-])OC[C@H]3O[C@@H](N4C=NC5=C4N=CN=C5N)[C@H](OP(=O)([O-])[O-])[C@@H]3O)[C@@H](O)[C@H]2O)C=CC1
- penigequinolone B (MNXM1378310; chebi:193560), C27H33NO6, charge 0, SMILES COC1=CC=C([C@@]2(O)C3=C(C=CC(/C=C/[C@@]4(C)CCC(C)(C)CO4)=C3O)NC(=O)[C@@H]2OC)C=C1
- NADP(+) (MNXM5; chebi:58349), C21H25N7O17P3, charge -3, SMILES NC(=O)C1=CC=C[N+]([C@@H]2O[C@H](COP(=O)([O-])OP(=O)([O-])OC[C@H]3O[C@@H](N4C=NC5=C4N=CN=C5N)[C@H](OP(=O)([O-])[O-])[C@@H]3O)[C@@H](O)[C@H]2O)=C1
- H2O (WATER; mnx:WATER), H2O, charge 0, SMILES [H]O[H]

The same reaction in each source database:
- MetaCyc RXN-23358: yaequinolone D + NADPH + H+ => penigequinolone B + H2O + NADP+
- Rhea 74503: yaequinolone D + NADPH + H(+) = penigequinolone B + NADP(+) + H2O
